Organism: Homo sapiens
Source: CORUM
Cell line: Jurkat cells; L1210 cells
Purification: coimmunoprecipitation; western blot; Identification by mass spectrometry
Reference: PMID 34508625

Subunits (2):
- ABL1 (ABL proto-oncogene 1, non-receptor tyrosine kinase): Tyrosine-protein kinase ABL1
- TPM1 (tropomyosin 1): Tropomyosin alpha-1 chain

Complex: ABL1-TPM1 complex
Functions: actin binding; tropomyosin binding; protein tyrosine kinase binding
Disease: ABL1 is involved in T-cell acute lymphoblastic leukemia (T-ALL) (PMID: 34508625).
Drugs: The ABL1-specific inhibitor Nilotinib significantly reduced the leukemia cell migration of Jurkat and L1210 cells induced by CXCL12 in vitro and infiltration into spleen in vivo, indicating the possible application of Nilotinib in T-ALL treatment (PMID: 34508625).
